One subsystem of iAF1260b, a genome-scale metabolic model of Escherichia coli str. K-12 substr. MG1655: 18 reactions and 19 genes.
The model file names no subsystems; reactions are grouped by the subsystem or pathway that their identifiers have in BiGG, VMH, KEGG or MetaCyc, so a group may be only a fragment of its pathway.

reaction | equation | compartment | EC | gene rule | PMID
Aspartate kinase | L-Aspartate + ATP <-> 4-Phospho-L-aspartate + ADP | cytosol | 2.7.2.4 | metL or thrA or lysC | -
Aspartate-semialdehyde dehydrogenase | L-Aspartate 4-semialdehyde + NADP+ + Phosphate <-> 4-Phospho-L-aspartate + H+ + NADPH | cytosol | 1.2.1.11 | asd | -
L-allo-threonine dehydrogenase | L-Allo-threonine + NADP+ <-> L-2-Amino-3-oxobutanoate + H+ + NADPH | cytosol | 1.1.1.381 | ydfG | -
L-2-amino-3-oxobutanoate decarboxylation (spontaneous) | L-2-Amino-3-oxobutanoate + H+ -> Aminoacetone + CO2 | cytosol | 1.1.1.381 | none (spontaneous) | -
Homoserine dehydrogenase (NADPH) | L-Homoserine + NADP+ <-> L-Aspartate 4-semialdehyde + H+ + NADPH | cytosol | 1.1.1.3 | metL or thrA | -
Dihydrodipicolinate synthase | L-Aspartate 4-semialdehyde + Pyruvate -> 2,3-Dihydrodipicolinate + 2 H2O + H+ | cytosol | - | dapA | -
Dihydrodipicolinate reductase (NADPH) | 2,3-Dihydrodipicolinate + H+ + NADPH -> NADP+ + 2,3,4,5-Tetrahydrodipicolinate | cytosol | 1.3.1.26 | dapB | -
Tetrahydrodipicolinate succinylase | H2O + Succinyl-CoA + 2,3,4,5-Tetrahydrodipicolinate -> CoA + N-Succinyl-2-L-amino-6-oxoheptanedioate | cytosol | 2.3.1.117 | dapD | -
Succinyldiaminopimelate transaminase | 2-Oxoglutarate + N-Succinyl-LL-2,6-diaminoheptanedioate <-> L-Glutamate + N-Succinyl-2-L-amino-6-oxoheptanedioate | cytosol | 2.6.1.17 | argD | -
Homoserine kinase | ATP + L-Homoserine -> ADP + H+ + O-Phospho-L-homoserine | cytosol | 2.7.1.39 | thrB | -
Threonine synthase | H2O + O-Phospho-L-homoserine -> Phosphate + L-Threonine | cytosol | 4.2.3.1 | thrC | -
Threonine aldolase | L-Threonine -> Acetaldehyde + Glycine | cytosol | 4.1.2.5, 4.1.2.48 | ltaE or glyA | -
Phospho-L-threonine phosphatase (periplasmic) | H2O + L-Threonine O-3-phosphate -> Phosphate + L-Threonine | periplasm | 3.1.3 | aphA | -
Succinyl-diaminopimelate desuccinylase | H2O + N-Succinyl-LL-2,6-diaminoheptanedioate -> LL-2,6-Diaminoheptanedioate + Succinate | cytosol | 3.5.1.18 | dapE | -
Diaminopimelate epimerase | LL-2,6-Diaminoheptanedioate <-> Meso-2,6-Diaminoheptanedioate | cytosol | 5.1.1.7 | dapF | -
Diaminopimelate decarboxylase | Meso-2,6-Diaminoheptanedioate + H+ -> CO2 + L-Lysine | cytosol | 4.1.1.20 | lysA | -
Lysine decarboxylase | H+ + L-Lysine -> 1,5-Diaminopentane + CO2 | cytosol | 4.1.1.18 | ldcC or cadA | -
L-allo-Threonine Aldolase | L-Allo-threonine -> Acetaldehyde + Glycine | cytosol | - | ltaE or glyA | -

Subsystem: Threonine and Lysine Metabolism